Curated model of A. baumannii AB5075 (BioModels MODEL2406250009): Polycyclic aromatic hydrocarbon degradation
Organism: Acinetobacter baumannii AB5075
1 reaction and 2 genes.
The model assigns no subsystems; reactions are grouped by the KEGG pathway of their KEGG reaction, so a group may be only a fragment of its pathway.

- O2 + 3,4-Dihydroxybenzoate => 2 H+ + Cis,cis-Butadiene-1,2,4-tricarboxylate in the cytosol. Protocatechuate 3 4 dioxygenase (EC 1.13.11.3), encoded by ABUW_1838 and ABUW_1839.

Genes: ABUW_1838, ABUW_1839